STAP1 (signal transducing adaptor family member 1)
Signalling relations curated in SPIKE. Organism: Homo sapiens.

Upstream: MYC inhibits (-) STAP1 by transcription regulation. MYC putative target genes [Zeller 2006, PMID 17093053]
Upstream: PTK2B activates (+) STAP1 by phosphorylation [Ohya 1999, PMID 10518561]
Upstream: TEC activates (+) STAP1 by phosphorylation [Ohya 1999, PMID 10518561]
Interacts with: KIT [PMID 10679268]; TEC [PMID 10518561]